KIR2DS5
Organism: Homo sapiens
Protein name: Killer cell immunoglobulin-like receptor 2DS5

Receptors in cell-cell communication lists:
- IGSF21 (Immunoglobulin superfamily member 21): listed by Cellinker (via LIANA), NicheNet v2
- FLT4 (Vascular endothelial growth factor receptor 3): listed by NicheNet v2